glycolate / lactate:H+ symporter (Glycolate permease glcA, glcA, UniProt Q46839)

Organism: Escherichia coli K-12

Function:
Involved in lactate transmembrane transporter activity. Transports glycolate across the membrane. Can also transport L-lactate and D-lactate. Seems to be driven by a proton motive force.

Transport:
Glycolic acid: Periplasmic Space => Cytosol; Hydrogen Ion: Periplasmic Space => Cytosol (Active); transporter in Inner Membrane
Glycolic acid: Extracellular Space => Periplasmic Space; transporter in Outer Membrane